An enzyme

## Reaction
* glycine + oxaloacetate = glyoxylate + L-aspartate

## Reactions in KEGG
* Glycine + Oxaloacetate <=> Glyoxylate + L-Aspartate (R00373)

## Substrates
* glycine; oxaloacetate

## Products
* glyoxylate; L-aspartate

## Pathways
* Glyoxylate and dicarboxylate metabolism (map00630)
* Metabolic pathways (map01100)
* Microbial metabolism in diverse environments (map01120)

The enzyme described above: glycine---oxaloacetate transaminase
EC 2.6.1.35
Class: Transferases > Transferring nitrogenous groups > Transaminases
Systematic name: glycine:oxaloacetate aminotransferase
Also called: glycine-oxalacetate aminotransferase

## Comment
* A pyridoxal-phosphate protein.

## Orthologs
* glycine---oxaloacetate transaminase (bhcA, K28179)

## History
* EC 2.6.1.35 created 1972

## References
* Gibbs RG and Morris JG. Formation of glycine from glyoxylate in Micrococcus denitrificans. Biochem J 99:27 (1966)
